KEX2 (SGD:S000005182)
Organism: Saccharomyces cerevisiae S288C
Type: Gene Ontology causal activity model

Annotated activities:
- KEX2 acts in peptide pheromone maturation [mutant phenotype: PMID 6430565]
- KEX2 has serine-type endopeptidase activity [direct assay: PMID 2646633]
Other statements:
- KEX2 (located in fungal-type vacuole) [high throughput direct assay: PMID 26928762]
- KEX2 (located in trans-Golgi network) [direct assay: PMID 8308064]